stearate biosynthesis II (bacteria and plants)

Organism: Arabidopsis thaliana
Source: AraCyc 15.0

Reaction steps:
1. a palmitoyl-[acp] + malonyl-CoA + H+ => a 3-oxooctadecanoyl-[acp] + CO2 + coenzyme A (EC 2.3.1.41; RXN-9632)
   enzyme: β-ketoacyl-acyl-carrier-protein synthase I, encoded by AT1G74960.2, AT1G74960.1; evidence: computational
2. a 3-oxooctadecanoyl-[acp] + NADPH + H+ => a (3R)-3-hydroxyoctadecanoyl-[acp] + NADP+ (EC 2.3.1.86, 1.1.1.100; RXN-9633)
   enzyme: (R)-3-hydroxystearoyl-[acyl-carrier-protein]:NADP+ oxidoreductase, encoded by AT1G24360.1; evidence: experimental, PMID 1575676
3. a (3R)-3-hydroxyoctadecanoyl-[acp] => a (2E)-octadec-2-enoyl-[acp] + H2O (EC 2.3.1.86, 4.2.1.59; RXN-9634)
   no enzyme is linked to this step in the database
4. a (2E)-octadec-2-enoyl-[acp] + NADH + H+ => a stearoyl-[acp] + NAD+ (EC 1.3.1.9; RXN-9635)
   no enzyme is linked to this step in the database
5. a stearoyl-[acp] + H2O => stearate + a soluble [acyl-carrier protein] + H+ (EC 3.1.2.14; RXN-9548)
   no enzyme is linked to this step in the database
6. stearate + coenzyme A + ATP => stearoyl-CoA + AMP + diphosphate (EC 6.2.1.3; RXN-16380)
   no enzyme is linked to this step in the database

Genes (29): FAB1, AT1G24360, AT1G63380, AT3G55310, AT3G46170, AT3G55290, AT1G10310, AT2G17845, AT1G62610, AT5G10160, AT2G22230, MOD1, AT5G64250, AT2G47245, AAE13, ACOS5, LACS7, LACS4, AT4G11030, LACS1, LACS8, LACS3, LACS2, LACS9, LACS6, AAE1, AAE11, AAE7, AT3G06460

Identifier: PWY-5989
Synonyms: stearic acid biosynthesis
Pathway class: Stearate Biosynthesis
Linked pathways: a palmitoyl-[acp] -> palmitate biosynthesis II (bacteria and plants); a stearoyl-[acp] -> oleate biosynthesis I (plants)
Evidence: experimental
References: PMID 18506098

Summary:
Stearate is a saturated fatty acid that occurs in many animal and vegetable fats and oils. It is an important constituent of milk fats, lard, and cocoa and shea butters. Stearate was first described by Michel Eugene Chevreul in 1823, and its name comes from Greek for "hard fat", reflecting the fact that stearate forms a waxy solid.

In plants elongation to stearate appears to continue via [acp]-bound intermediates, and stearoyl-[acp] has been detected in many species [PMID 4831331]. The elongation from palmitoyl-[acp] to stearoyl-[acp] is catalyzed by KASII (beta-ketoacyl-[acp] synthase II).

Stearoyl-[acp] can be hydrolyzed by acyl-ACP thioesterase enzymes, in which case the free fatty acids are exported to the cytosol [PMID 7734968]. A second route involves acyl-ACP desaturase enzymes, which introduce a double bond in the 9 position of stearoyl-[acp] to generate oleoyl-[acp] (see oleate biosynthesis I (plants)). Since the activity of the desaturase enzymes is often very high, oleate is often the main product of intraplastidial fatty acid synthesis [PMID 8652653]. 

The computational annotation and assignment of enzymes and genes to the pathway remain to be curated with literature information.
